Caur_1157 - Chloroflexia
Chloroflexia, RegPrecise 3

Biological process: Beta-glucosides utilization
Effector: Beta-glucoside
Regulator family: LacI
Regulator type: Transcription factor
Regulation mode: repressor
Genomes: Herpetosiphon aurantiacus ATCC 23779 (10 genes); Chloroflexus aggregans DSM 9485 (7 genes); Chloroflexus sp. Y-400-fl (7 genes)
Most common sites: GCTTGGGAGCGATCTCATTC, CATTGGGAGCGGTCTCAATG, CATTGAGACCGCTCCCAATG, GAATGAGATCGCTCCCAAGC, TATTGAGACCGATTCCAATG, CCCTGGAAGCGCTTTCACGG

Regulated gene orthologs, most conserved first:
- Caur_1157 (Predicted transcriptional regulator for beta-glucoside utilization, LacI family): 3 of 3 genomes (Haur_0297, Cagg_1685, Chy400_1181)
- bglB (Beta-glucosidase (EC 3.2.1.21)): 2 of 3 genomes (Cagg_1691, Chy400_1175)
- bglA (Endoglucanase B precursor (EC 3.2.1.4) (Endo-1,4-beta-glucanase B) (Cellulase B)): 1 of 3 genomes (Haur_0296)
- Haur_0298 (Sugar ABC transport system, sugar-binding protein): 1 of 3 genomes (Haur_0298)
- Haur_0300 (binding-protein-dependent transport systems inner membrane component): 1 of 3 genomes (Haur_0300)
